Reaction: S-Adenosyl-L-methionine + gamma-Tocopherol <-> S-Adenosyl-L-homocysteine + alpha-Tocopherol (SABIO-RK)